ltb4r2a (ZFIN:ZDB-GENE-140106-272)
GO-CAM causal activity model. Organism: Danio rerio.

Annotated activities:
- ltb4r2a has G protein-coupled receptor activity [direct assay: PMID 25738285]
Other statements:
- ltb4r2a (located in cell surface) [direct assay: PMID 25738285]